Beyond TNF: TNF superfamily cytokines as targets for the treatment of rheumatic diseases
Beyond TNF: TNF superfamily cytokines as targets for the treatment of rheumatic diseases. Michael Croft, et al. Nat Rev Rheumatol. ;13(4):217-233. PMC5486401, F2

TNF receptor superfamily (TNFRSF) proteins recruit one or several adaptor proteins (TNFR associated factors 1 to 6 (TRAFs), TNFR associated death domain protein (TRADD) and Fas associated death domain protein (FADD)) after ligand binding. As a generalization, TNFRSF proteins that utilize TRAFs (left) can be regarded as proinflammatory and induce proliferation (cell cycle proteins), survival (anti-apoptotic proteins), differentiation and production of inflammatory mediators such as cytokines and chemokines, according to the responding cell type. These processes can be induced via activation of one or both nuclear factor κB (NF-κB) signalling pathways (canonical and non-canonical) as well as via MAP kinase cascades. The canonical NF-κB signalling pathway is IKKβ-dependent and involves phosphorylation of inhibitor of κB (IkBα) and nuclear translocation of NF-κB subunit p50 and transcription factor p65 (RelA); the non-canonical NF-κB signalling pathway is IKKα-dependent and involves activation of NF-κB-inducing kinase (NIK), processing of p100 to p52, and nuclear translocation of p52 and RelB. The MAP kinase cascades involve c-Jun N-terminal kinase (JNK), extracellular signal-regulated kinase (ERK), p38 or other kinases such as serine/threonine-protein kinase (AKT). TNFRSF members that contain a ‘death domain’ (right) and recruit the death domain-containing adaptor protein FAS-associated death domain protein (FADD), such as Fas, TNF-related apoptosis-inducing ligands 1 (TRAIL1) and TRAIL2, are often regarded as anti-inflammatory as they generally lead to cell death (apoptosis or necroptosis) through activation of cysteine-aspartic proteases (caspases) and receptor-interacting serine/threonine-protein (RIP) kinases (not shown). TNFR1 and death receptor 3 (DR3), the receptors that recruit the TRADD adaptor proteins, can activate inflammatory responses as TRADD can recruit TRAF proteins, but additionally activate death pathways through secondary complexes containing TRADD, FAS-associated death domain protein (FADD) and caspase 8. Adapted from Nat. Rev. Drug Discov. 12, 147–68 (2013) © Macmillan Publishers Limited.

Automatic matches of the figure's words to Homo sapiens gene names (unchecked): TRADD, FADD, BAX, RELA, RELB
